Possible Homo sapiens genes, matched automatically to the figure's text: ATR, ATM, BRCA1, RAD51, MND1

Caption: Both DNA damage and heat stress induce ANAC044 and ANAC085, which then promote Rep-MYB accumulation and repress a set of G2/M-specific genes, thereby leading to G2 arrest.
Paper: A regulatory module controlling stress-induced cell cycle arrest in Arabidopsis. Naoki Takahashi, et al. eLife. 2019;8:e43944. PMC6449083, F10
Pathway figure: ANAC044/ANAC085-mediated pathway involved in stress-induced G2 arrest
